ammonium 2,3,3,3-tetrafluoro-2-(heptafluoropropoxy)-propanoate
Daphnia magna, Comparative Toxicogenomics Database, MeSH C000611729

Effects on cell and tissue processes:
- [ammonium 2,3,3,3-tetrafluoro-2-(heptafluoropropoxy)-propanoate results in decreased asparagine biosynthetic process] which results in decreased abundance of Asparagine, in Embryo, Nonmammalian (PMID 35661729)
- [ammonium 2,3,3,3-tetrafluoro-2-(heptafluoropropoxy)-propanoate results in decreased cysteine biosynthetic process] which results in decreased abundance of Cysteine, in Embryo, Nonmammalian (PMID 35661729)
- [[ammonium 2,3,3,3-tetrafluoro-2-(heptafluoropropoxy)-propanoate co-treated with perfluorooctane sulfonic acid co-treated with perfluorooctanoic acid] results in decreased glutamate biosynthetic process] which results in decreased abundance of Glutamic Acid, in Embryo, Nonmammalian (PMID 35661729)
- [[ammonium 2,3,3,3-tetrafluoro-2-(heptafluoropropoxy)-propanoate co-treated with perfluorooctane sulfonic acid co-treated with perfluorooctanoic acid] results in decreased histidine biosynthetic process] which results in decreased abundance of Histidine, in Embryo, Nonmammalian (PMID 35661729)
- [ammonium 2,3,3,3-tetrafluoro-2-(heptafluoropropoxy)-propanoate results in decreased lysine biosynthetic process] which results in decreased abundance of Lysine, in Embryo, Nonmammalian (PMID 35661729)
- [[ammonium 2,3,3,3-tetrafluoro-2-(heptafluoropropoxy)-propanoate co-treated with perfluorooctane sulfonic acid co-treated with perfluorooctanoic acid] results in decreased tryptophan biosynthetic process] which results in decreased abundance of Tryptophan, in Embryo, Nonmammalian (PMID 35661729)
- [ammonium 2,3,3,3-tetrafluoro-2-(heptafluoropropoxy)-propanoate results in decreased valine biosynthetic process] which results in decreased abundance of Valine, in Embryo, Nonmammalian (PMID 35661729)
